Glycan: Lacto-N-neohexaose
KEGG glycan G00555
Also called: LNnH; (Gal)3 (Glc)1 (GlcNAc)2

Properties
Mass: 1073
Composition: (Gal)3 (Glc)1 (GlcNAc)2
Class: Glycoprotein; N-Glycan Glycolipid; Sphingolipid

References
1  [PMID:15158661] Kobata A. The third chains of living organisms--a trail of glycobiology that started from the third floor of building 4 in NIH. Arch. Biochem. Biophys. 426 (2004) 107-21.
